PPI network of associated pain-related genes enrichments in KEGG pathways and tissue expression
DNA methylation profiling of CpG islands in trigeminal ganglion of rats with orofacial pain induced by experimental tooth movement. Yafen Zhu, et al. BMC Oral Health. 2024;24(NA). PMC11619421, F6

PPI network of associated pain-related genes enrichments in KEGG pathways and tissue expression. (A) rno04020: Calcium signaling pathway; (B) rno04310: Wnt signaling pathway; (C) BTO:0001484: Nervous system

Automatic matches of the figure's words to Homo sapiens gene names (unchecked): MYC, FBXW11, LEF1, AXIN2, WNT5A, CTNNB1, INVS, FZD1, DVL1, NOS3, SHANK1, ROR2, CACNA1S, CACNA1I, CAMK2G, WNT9A, PDE1B, ITPR1, ADCY3, GNA14, WNT4, FZD4, ADCY4, GNAS, FZD9, HTR4, PDE4A, PDPK1, DRD5, CHRM2, PDGFA, ERBB3, ADRA1D, ADRA1A, VAMP2, TBR1, GNB5, CALB1, EGR1, SST, GABRB3, GRID2, CRH, RPN2, FOS, RPN1, GRIN3B, GRIK5, PICK1, GDNF, SCN10A, NTRK1, AP2B1, FGF2, OLIG2, GRIP1, DNM1, GPC1, SYNJ2, BIN1, INPP4A, PIP5K1C, BCAN, POU4F1, VSX2, AVP, EEF2, RPS24, CNP
